Candidate Homo sapiens genes, from OCR of the figure and alias matching: FER, HMGA1, FDPS, FES, ALDH1A1, ABCB6

Caption: Transformation approaches in Artemisia annua plants to boost artemisinin production. Ectopic overexpression of biosynthetic pathway genes (ADS, ALDH1, and DBR2), transcription factors (e.g., AP2/ERF, MYB, WRKY, and bHLH), and genes involved in extracellular sequestration of artemisinin (LTPs/PDRs) together with ectopic RNAi expression of competing pathways such squalene biosynthesis (SQS RNAi).
Paper: Artemisinins in Combating Viral Infections Like SARS-CoV-2, Inflammation and Cancers and Options to Meet Increased Global Demand. Karim Farmanpour-Kalalagh, et al. Front Plant Sci. 2022;13:780257. PMC8859114, F5
Pathway figure: Artemisinins in Combating Viral Infections Like SARS-CoV-2, Inflammation and Cancers and Options to Meet Increased Global Demand
